# transmembrane protein 18
KEGG ortholog K22145
Symbol: TMEM18

Genes in model organisms:
  Homo sapiens (human): TMEM18
  Mus musculus (house mouse): Tmem18
  Drosophila melanogaster (fruit fly): Tmem18
  Arabidopsis thaliana (thale cress): AT1G34350
  Oryza sativa japonica (Japanese rice): 4338885, 4344436
